EC 5.5.1.B6: nogalonic acid methyl ester cyclase (BRENDA)
Class: Isomerases > Intramolecular lyases > Intramolecular lyases (only sub-subclass identified to date)
Synonyms: AcmA, aklanonic acid methyl ester cyclase, AknH
KEGG pathways: Biosynthesis of secondary metabolites; Biosynthesis of type II polyketide products

Protein:
- acma (O52646); Streptomyces galilaeus [Kallio 2006]

Natural substrates and products:
- aklanonic acid methyl ester -> ?; Streptomyces galilaeus [Kallio 2006]
- nogalonic acid methyl ester -> auraviketone (product: product has (R)-configuration at C9, ring closure is an intramolecular aldol condensation. The attack of the enol(ate) is on the si face of the C9 carbonyl group, required for the formation of the C9-R stereoisomer, which results in the alcoholate anion pointing away from the carboxyl side-chain of Asp121); Streptomyces galilaeus [Kallio 2006]

KM:
- 0.002 mM for nogalonic acid methyl ester (pH 7.4, temperature not specified in the publication); Streptomyces galilaeus [Kallio 2006]

kcat:
- 1 s-1 for nogalonic acid methyl ester (pH 7.4, temperature not specified in the publication); Streptomyces galilaeus [Kallio 2006]

Variants:
- D121A (0.2% of wild-type activity, (R)-configuration at C9 of product); Streptomyces galilaeus [Kallio 2006]
- H107A (2% of wild-type activity, (R)-configuration at C9 of product); Streptomyces galilaeus [Kallio 2006]
- N51L (exchange to corresponding residues of SnoaL, EC 5.5.1.26, producing product with (S)-configuration. 20% of wild-type activity, about 50% (S)-configuration at C9 of product); Streptomyces galilaeus [Kallio 2006]
- Q105A (6% of wild-type activity, (R)-configuration at C9 of product); Streptomyces galilaeus [Kallio 2006]
- Y15F (exchange to corresponding residues of SnoaL, EC 5.5.1.26, producing product with (S)-configuration. 45% of wild-type activity, about 20% (S)-configuration at C9 of product); Streptomyces galilaeus [Kallio 2006]

pH optimum:
- 7.2; Streptomyces galilaeus [Kallio 2006]

Crystal structure:
- AknH forms a tetramer of 222 symmetry. Two subunits (A-B and C-D, respectively), related by one of the 2-fold symmetry axes, form tight dimer interfaces. The side-chains of Thr128, Gln105 and the main-chain nitrogen of Val92 each interact with oxygen atoms of the polyketide core of the product via a water molecule. Additional enzyme-ligand interactions involve residues Arg120 and Trp122 from the other monomer across the subunit-subunit interface; Streptomyces galilaeus [Kallio 2006]

Cloning:
- expression in Escherichia coli; Streptomyces galilaeus [Kallio 2006]

Names used:
- AcmA; Streptomyces galilaeus [Kallio 2006]
- aklanonic acid methyl ester cyclase; Streptomyces galilaeus [Kallio 2006]
- AknH; Streptomyces galilaeus [Kallio 2006]

References:
[Kallio 2006] Kallio, P.; Sultana, A.; Niemi, J.; Maentsaelae, P.; Schneider, G. Crystal structure of the polyketide cyclase AknH with bound substrate and product analogue: implications for catalytic mechanism and product stereoselectivity (2006), J. Mol. Biol., 357, 210-220.